Organism: Streptococcus thermophilus (strain ATCC BAA-491 / LMD-9)

Sub-pathway: L-tryptophan from chorismate
Step 2 of 5: Anthranilate phosphoribosyltransferase, gene trpD (STER_1552), UniProt Q03JB8, EC 2.4.2.18
  N-(5-phospho-beta-D-ribosyl)anthranilate + diphosphate = 5-phospho-alpha-D-ribose 1-diphosphate + anthranilate [RHEA:11768]
  Cofactors: Mg(2+)
  Function: Catalyzes the transfer of the phosphoribosyl group of 5-phosphorylribose-1-pyrophosphate (PRPP) to anthranilate to yield N-(5'-phosphoribosyl)-anthranilate (PRA).
  Evidence for the pathway: by sequence model
Step 4 of 5: Indole-3-glycerol phosphate synthase, gene trpC (STER_1551), UniProt Q03JB9, EC 4.1.1.48
  1-(2-carboxyphenylamino)-1-deoxy-D-ribulose 5-phosphate + H(+) = (1S,2R)-1-C-(indol-3-yl)glycerol 3-phosphate + CO2 + H2O [RHEA:23476]
  Evidence for the pathway: by sequence model
Step 5 of 5: Tryptophan synthase alpha chain, gene trpA (STER_1548), UniProt Q03JC2, EC 4.2.1.20
  (1S,2R)-1-C-(indol-3-yl)glycerol 3-phosphate + L-serine = D-glyceraldehyde 3-phosphate + L-tryptophan + H2O [RHEA:10532]
  Function: The alpha subunit is responsible for the aldol cleavage of indoleglycerol phosphate to indole and glyceraldehyde 3-phosphate.
  Evidence for the pathway: by sequence model
Step 5 of 5: Tryptophan synthase beta chain, gene trpB (STER_1549), UniProt Q03JC1, EC 4.2.1.20
  (1S,2R)-1-C-(indol-3-yl)glycerol 3-phosphate + L-serine = D-glyceraldehyde 3-phosphate + L-tryptophan + H2O [RHEA:10532]
  Cofactors: pyridoxal 5'-phosphate
  Function: The beta subunit is responsible for the synthesis of L-tryptophan from indole and L-serine.
  Evidence for the pathway: by sequence model

Pathway: L-tryptophan biosynthesis (amino-acid biosynthesis) in Streptococcus thermophilus (strain ATCC BAA-491 / LMD-9).
